# References for The Photomodulatable Stiff-Stilbene Based Bis(thio)urea Channel (PSS-Btc-Ch) Family (TC 1.D.167)

Wezenberg, S.J., L.J. Chen, J.E. Bos, B.L. Feringa, E.N.W. Howe, X. Wu, M.A. Siegler, and P.A. Gale. (2021). Photomodulation of Transmembrane Transport and Potential by Stiff-Stilbene Based Bis(thio)ureas. J. Am. Chem. Soc. [Epub: Ahead of Print]